Familial hematuria
Organism: Homo sapiens
Source: DisGeNet, disease

Members (8):
- CFHR5, COL4A1, COL4A3, COL4A4, COL4A5, COL4A6, MYH9, NPHS2